SPO74 (SGD:S000003138)
Organism: Saccharomyces cerevisiae S288C
Type: Gene Ontology causal activity model

Annotated activities:
- SPO74 acts in ascospore formation [PMID 11470404]
- SPO74 has structural molecule activity [PMID 12796288]
Other statements:
- SPO74 (located in meiotic spindle pole body) [PMID 12796288]
- SPO74 (located in spindle pole body) [PMID 24390141]